Curated chemical-gene interactions, Comparative Toxicogenomics Database
Organism: Cricetulus griseus

Effects on cell and tissue processes:
- [Farnesol affects regulation of phospholipid metabolic process] which results in increased abundance of the compound, in CHO Cells (PMID 9727944)

Compound: Phosphatidylethanolamines (MeSH D010714)
